USP17L2: pathway-derived functional interactions
Reactome functional interaction network. Organism: Homo sapiens.

- USP17L2 acts on [catalysis, same complex] RCE1.
- USP17L2 is functionally linked, without direction, to [same complex] CDC25A, IFIH1, RIGI, SUDS3.